TMEM63A (Homo sapiens): relations recorded in Comparative Toxicogenomics Database
Pathway Commons computed the links between genes from records about chemicals. Many just mean that two genes share a chemical or a treatment in the cited papers.

TMEM63A has its expression controlled by INS [PMID 28628672]; NOG [PMID 27188386].
TMEM63A is affected by 3-isobutyl-1-methyl-7H-xanthine [PMID 28628672]; 4,4'-sulfonyldiphenol [PMID 28628672]; Delta(9)-tetrahydrocannabinol [PMID 21955143, 29691375]; FR900359 [PMID 37730182]; Selenium [PMID 19244175]; Vitamin E [PMID 19244175]; aflatoxin B1 [PMID 27153756]; all-trans-retinoic acid [PMID 33167477]; aristolochic acid A [PMID 33212167]; bisphenol A [PMID 31601247]; cisplatin [PMID 27392435]; dexamethasone [PMID 28628672]; dorsomorphin [PMID 27188386]; doxorubicin [PMID 29803840]; ethyl methanesulfonate [PMID 23649840]; fulvestrant [PMID 31601247]; indometacin [PMID 28628672]; mercury dibromide [PMID 26272509, 27188386]; methyl methanesulfonate [PMID 23649840]; theophylline [PMID 18951874].